Ptrh2 (MGI:MGI:2444848)
Organism: Mus musculus
Type: Gene Ontology causal activity model

Other statements:
- Ptrh2 (located in mitochondrion) [high throughput direct assay: PMID 18614015]